Candidate Homo sapiens genes, from OCR of the figure and alias matching: AQP2, MSC, NOS2, IGF1, GDF6, BMP7, NOTO, GDF5, GLI3, GLI1, GPC3, ASIC3, ASIC4, ASIC2, BDNF, ASIC1, NGF

Caption: Illustration showing the pathway via which MSCs influence NPCy at the microenvironment leading to repair of IVDD. Factors such as TGF-β, GDF-5 and 6, BMP-7, PDGF, IGF-1, and βFGF are responsible for the differentiation of MSCs towards NPC-like cells. Also, acidity and osmolarity via diverse signaling pathways are key factors influencing the MSCs/NPC phenotype.
Paper: Edifying the Focal Factors Influencing Mesenchymal Stem Cells by the Microenvironment of Intervertebral Disc Degeneration in Low Back Pain. Maite Esquijarosa Hechavarria, et al. Pain Res Manag. 2022;2022:6235400. PMC8977320, F1
Pathway figure: Edifying the Focal Factors Influencing Mesenchymal Stem Cells by the Microenvironment of Intervertebral Disc Degeneration in Low Back Pain
